ACKR4 (chemokine (C-C motif) receptor-like 1)
Signalling relations curated in SPIKE. Organism: Homo sapiens.

- Member of: Rhodopsin-gamma (family)
- Interacts with: CCL21 (IP) [PMID 16713569]